Relations of Homo sapiens ROBO1 in PhosphoSitePlus, through Pathway Commons

ROBO1 has its phosphorylation controlled by ABL1 [PMID 10892742, 18180459, 19901323, 20736484, 21552520, 22461510 and 3 more].
ROBO1 has its state changed by ABL1 [PMID 10892742, 18180459, 19901323, 20736484, 21552520, 22461510 and 3 more].